tuberostemonine
Mus musculus, Comparative Toxicogenomics Database, MeSH C034243

Interactions in context:
- tuberostemonine inhibits the reaction [Dietary Fats results in increased activity of GOT1 protein] (PMID 37236577)
- tuberostemonine inhibits the reaction [Dietary Fats results in increased activity of GPT protein] (PMID 37236577)

Effects on cell and tissue processes:
- tuberostemonine inhibits the reaction [Dietary Fats results in decreased cholesterol homeostasis], in Liver (PMID 37236577)
- tuberostemonine inhibits the reaction [Dietary Fats affects regulation of glucose metabolic process], in Blood (PMID 37236577)
- tuberostemonine inhibits the reaction [Dietary Fats results in decreased triglyceride homeostasis], in Liver (PMID 37236577)
